Automatic matches of the figure's words to Homo sapiens gene names (unchecked): NOTCH3, PBX1, PBX2, PBX3, USP9X, NANOG, JAK2, STAT3
Automatic matches of the figure's words to Mus musculus gene names (unchecked): Notch3, Pbx1, Pbx2, Pbx3, Usp9x, Csl, Nanog, Jak2, Stat3

Caption: Regulation mechanisms of PBXs. PBXs are regulated by multiple mechanisms at different layers, including transcription, post‐transcription, and post‐translation. (A) RA promotes PBX1/2/3 expression at the transcription level in a RARs‐dependent manner, and inhibits their proteasome‐dependent degradation. (B) USP9x acts as a specific deubiquitinase of PBX1 to inhibit its degradation. (C) NICD3/CSL complex transcriptionally activates PBX1 expression via binding to its promoter. (D) MiRNAs promote the degradation of PBX1/2/3 by targeting the 3′UTR of their mRNAs. (E) CircRNAs and (F) lncRNAs regulate the expression of PBX1/2/3 by sponging miRNAs. (G) NANOG serves as a transcription factor to enhance the transcriptional activity of PBX1. (H) Leptin upregulates PBX3 expression by activating the JAK2/STAT3 signalling pathway. (I) PKA promotes the nuclear import of PBX1 by phosphorylating the conserved serine residues in the PBC‐B domain of PBX1. PBX, pre‐B‐cell leukaemia transcription factor; RA, retinoic acid; RAR, nuclear RA receptor; USP9x, ubiquitin‐specific peptidase 9 X‐linked; NICD3, notch intracellular domain 3; miRNAs, microRNAs; circRNAs, circular RNAs; lncRNAs, long ncRNAs; JAK2/STAT3, janus kinase 2/signal transducer and activator of transcription 3; PKA, protein kinase A
Paper: The regulation of PBXs and their emerging role in cancer. Ying Liu, et al. J Cell Mol Med. 2022 Mar;26(5):1363-1379. PMC8899182, F2
Pathway figure: Regulation of PBXs and their emerging role in cancer
